One subsystem of OptFlux repository model iIN800, a genome-scale metabolic model of Saccharomyces cerevisiae S288C: 15 reactions and 12 genes.

reaction | equation | compartment | EC | gene rule | PMID
Isocitrate dehydrogenase [NADP], cytoplasmic | isocitrate_C6H8O7 + NADP(+)_C21H28N7O17P3 -> NADPH_C21H30N7O17P3 + oxalosuccinate_C6H6O7 | cytosol | 1.1.1.42 | IDP2 [YLR174W] | -
Isocitrate dehydrogenase [NADP], cytoplasmic | oxalosuccinate_C6H6O7 -> CO2_CO2 + 2-oxoglutarate_C5H6O5 | cytosol | 1.1.1.42 | IDP2 [YLR174W] | -
Isocitrate dehydrogenase [NADP] | oxalosuccinate_C6H6O7 -> CO2_CO2 + 2-oxoglutarate_C5H6O5 | cytosol | 1.1.1.42 | IDP3 [YNL009W] | -
Citrate synthase, peroxisomal | acetyl-CoA_C23H38N7O17P3S + oxaloacetate_C4H4O5 -> coenzyme A_C21H36N7O16P3S + citrate_C6H8O7 | cytosol | 2.3.3.1 | CIT2 [YCR005C] | -
Citrate synthase, mitochondrial | acetyl-CoA_C23H38N7O17P3S + oxaloacetate_C4H4O5 -> citrate_C6H8O7 + coenzyme A_C21H36N7O16P3S | mitochondria | 2.3.3.1 | CIT1 [YNR001C] | -
Probable aconitate hydratase 2 | citrate_C6H8O7 <-> isocitrate_C6H8O7 | mitochondria | 4.2.1.3 | ACO2 [YJL200C] | -
Isocitrate dehydrogenase [NADP], mitochondrial | NADP(+)_C21H28N7O17P3 + isocitrate_C6H8O7 -> oxalosuccinate_C6H6O7 + NADPH_C21H30N7O17P3 | mitochondria | 1.1.1.42 | IDP1 [YDL066W] | -
Isocitrate dehydrogenase [NADP], mitochondrial | oxalosuccinate_C6H6O7 -> CO2_CO2 + 2-oxoglutarate_C5H6O5 | mitochondria | 1.1.1.42 | IDP1 [YDL066W] | -
Alpha-ketoglutarate dehydrogenase | NAD(+)_C21H27N7O14P2 + 2-oxoglutarate_C5H6O5 + coenzyme A_C21H36N7O16P3S -> succinyl-CoA_C25H40N7O19P3S + CO2_CO2 + NADH_C21H29N7O14P2 | mitochondria | 1.2.4.2 | KGD1 [YIL125W] | -
Succinyl-CoA ligase [ADP-forming] subunit beta, mitochondrial | succinate_C4H6O4 + ATP_C10H16N5O13P3 + coenzyme A_C21H36N7O16P3S <-> succinyl-CoA_C25H40N7O19P3S + ADP_C10H15N5O10P2 + phosphate_H3O4P | mitochondria | 6.2.1.5 | LSC2 [YGR244C] | -
Succinyl-CoA ligase [ADP-forming] subunit alpha, mitochondrial | itaconate_C5H6O4 + ATP_C10H16N5O13P3 + coenzyme A_C21H36N7O16P3S <-> ADP_C10H15N5O10P2 + phosphate_H3O4P + itaconyl-CoA_C26H40N7O19P3S | mitochondria | 6.2.1.5 | LSC1 [YOR142W] | -
Aconitate hydratase, mitochondrial | citrate_C6H8O7 <-> isocitrate_C6H8O7 | mitochondria | 4.2.1.3 | ACO1 [YLR304C] | -
Isocitrate dehydrogenase [NAD] subunit 1, mitochondrial | NAD(+)_C21H27N7O14P2 + isocitrate_C6H8O7 -> CO2_CO2 + 2-oxoglutarate_C5H6O5 + NADH_C21H29N7O14P2 | mitochondria | 1.1.1.41 | IDH1 [YNL037C] | -
Citrate synthase 3 | acetyl-CoA_C23H38N7O17P3S + oxaloacetate_C4H4O5 -> citrate_C6H8O7 + coenzyme A_C21H36N7O16P3S | mitochondria | 2.3.3.1 | CIT3 [YPR001W] | -
Isocitrate dehydrogenase [NADP] | isocitrate_C6H8O7 + NADP(+)_C21H28N7O17P3 -> NADPH_C21H30N7O17P3 + oxalosuccinate_C6H6O7 | cytosol | 1.1.1.42 | IDP3 [YNL009W] | -

Genes: LSC1, LSC2, IDP1, ACO2, ACO1, IDP2, CIT2, CIT1, CIT3, IDP3, KGD1, IDH1

Subsystem: Citrate cycle (TCA cycle)